SARS coronavirus nucleocapsid protein
KEGG ortholog K24106
Symbol: N

Pathways
Viral genome structure (map03230)
Virion - Coronavirus (map03262)
Coronavirus disease - COVID-19 (map05171)

Networks
SARS coronavirus 2 (SARS-CoV-2) (nt06171)
SARS-CoV-2 S/N to lectin pathway of coagulation cascade (N01316)

Functional classification
KEGG Orthology (KO) > Brite Hierarchies > Viral protein families > Viral proteins
Viral proteins > +ssRNA viruses > Coronavirus

References
Wu F et al. A new coronavirus associated with human respiratory disease in China. Nature 10.1038/s41586-020-2008-3 (2020) doi:10.1038/s41586-020-2008-3
